Regulator: MAOB
Type: protein
Organism: Homo sapiens
Identifier: P27338
Protein name: Amine oxidase [flavin-containing] B

Targets:
- MAOB up-regulates the quantity of (R)-adrenaline (small molecule) by chemical modification. PMID 20493079
- MAOB up-regulates the quantity of (R)-noradrenaline (small molecule) by chemical modification. PMID 20493079
- MAOB up-regulates the quantity of 3,4-dihydroxyphenylacetaldehyde (small molecule) by chemical modification. NBK536726
- MAOB down-regulates the quantity of 3-methoxytyramine (small molecule) by chemical modification. NBK536726
- MAOB down-regulates the quantity of dopamine (small molecule) by chemical modification. NBK536726
- MAOB down-regulates the quantity of serotonin (small molecule) by chemical modification. PMID 31024440